# sphinganine C4-monooxygenase
KEGG ortholog K04713
Symbol: SUR2
EC: 1.14.18.5

[Reactions catalysed]
  Sphinganine + 2 Ferrocytochrome b5 + Oxygen + 2 H+ <=> Phytosphingosine + 2 Ferricytochrome b5 + H2O (R06525)
  Dihydroceramide + 2 Ferrocytochrome b5 + Oxygen + 2 H+ <=> Phytoceramide + 2 Ferricytochrome b5 + H2O (R06526)

[Pathways]
  Sphingolipid metabolism (map00600)
  Metabolic pathways (map01100)

[Functional classification]
  Enzymes > 1. Oxidoreductases > 1.14  Acting on paired donors, with incorporation or reduction of molecular oxygen > 1.14.18  With another compound as one donor, and incorporation of one atom of oxygen into the other donor > 1.14.18.5  sphingolipid C4-monooxygenase

[Genes in model organisms]
  Saccharomyces cerevisiae (budding yeast): SUR2
  Arabidopsis thaliana (thale cress): SBH2, SBH1
  Schizosaccharomyces pombe (fission yeast): sur2
  Oryza sativa japonica (Japanese rice): 107276244, 4330718, 4340921, 4343979, 9268279

[Cross-references]
  GO: 0000170

[References]
  Haak D et al. Hydroxylation of Saccharomyces cerevisiae ceramides requires Sur2p and Scs7p. J Biol Chem 272:29704-10 (1997) PMID:9368039
